Reaction: H2O + Protein C <-> Dodecapeptide + activated Protein C (SABIO-RK)

Agkistrodon bilineatus: Serine endopeptidases (EC 3.4.21), P33588, PROC (P04070). Source: Isolation and characterization of a protein C activator from tropical moccasin venom (PMID 2385829).
  Protein C + H2O => activated Protein C + Dodecapeptide; tissue venom; rate law Michaelis-Menten; pH 7.5, 37 °C; kcat/Km(Protein C) 1.18e+04 M^-1 s^-1, kcat 0.02 s^-1, Km(Protein C) 1.7e-06 M, concentration(Protein C) 0.034 to 0.548 mg/ml, concentration(unknown compound) 1.4e-08 to 2.8e-08 M
  H2O + Protein C => activated Protein C + Dodecapeptide; tissue venom; inhibited by Ca2+; rate law Inhibition; pH 7.5, 37 °C; concentration(Protein C) 0.034 to 0.548 mg/ml, Ki(Ca2+) 9.3e-05 M, concentration(unknown compound) 1.4e-08 to 2.8e-08 M